Glioma: molecular signature and crossroads with tumor microenvironment
Glioma: molecular signature and crossroads with tumor microenvironment. Lennart Barthel, et al. Cancer Metastasis Rev. 2022;41(1):53-75. PMC8924130, F4

The interactions between TME and glioma cells are complex, as the multiple players of widespread origin show. Intracellular factors, pathways, cytokines, genetic alterations, or environmental properties are involved, and the molecular characteristics of glioma cells are dependent on these parameters. Furthermore, vice versa, the glioma molecular patterns influence the TME composition. The detailed interactions are listed in the text. Abbreviations: 1p19q, combined loss of the short-arm chromosome 1 (i.e., 1p) and the long-arm chromosome 19 (i.e., 19q); ATRX, transcriptional regulator ATRX also known as ATP-dependent helicase ATRX (-mut, mutation); BRAF (human gene that encodes a protein called B-Raf); CCL2, CC-chemokine-ligand-2; CCR2, C–C chemokine receptor type 2; CDK4/6, cyclin-dependent kinase 4 and 6; CD133, CD133–prominin 1, PROM1, is a transmembrane protein; EGFR, epidermal growth factor receptor (vIII, variant III); EVs, extracellular vesicles; IDH1, isocitrate dehydrogenase-(1) (mut, mutation; wt, wild type); IL-family, interleukin family; KIAA1549-BRAAF, KIAA1549 (protein-coding gene); LOX, lysyl oxidase, also known as protein-lysine 6-oxidase; MGMT, O6-methylguanine–DNA methyltransferase; mTOR, mechanistic target of rapamycin; NF1, neurofibromatosis type 1; NF-κB, nuclear factor “kappa-light-chain-enhancer” of activated B-cells; P53, tumor protein P53 or tumor suppressor p53; PD-L1, programmed death-ligand 1; PHD, prolyl hydroxylase domain enzymes; PTEN, phosphatase and tensin homolog; RAS, RAS proteins control signaling pathways that are key regulators of normal cell growth and malignant transformation; RB1, RB transcriptional corepressor 1; TME, tumor microenvironment; TNF, tumor necrosis factor; WNT, Wnt signaling pathway; antiporter system xc−

Automatic matches of the figure's words to Homo sapiens gene names (unchecked): ATRX, NF1, PTEN, LOX, MGMT, RB1, CDK4, CDK6, IDH1, EGFR, YAP1, MTOR, MAK, CCL2, CCR2, TNF
